Main proteins and pathways that influence YAP and TAZ in lung development and tumorigenesis
YAP and TAZ in Lung Cancer: Oncogenic Role and Clinical Targeting. Federica Lo Sardo, et al. Cancers (Basel). 2018 May;10(5):137. PMC5977110, F2

Main proteins and pathways that influence YAP and TAZ in lung development and tumorigenesis. During lung development, the Crb3 polarity protein sequesters YAP and TAZ at the apical plasma membrane preventing their oncogenic function in the nucleus. Amot, a component of the tight junction complexes, exerts a similar function. GPCR receptors, EGFR receptor, and other RTKs, when activated by ligands, induce the RAS/RAF/MEK/ERK and the PI3K/AKT/mTOR pathways (inside a red rectangle), which, in turn, activate oncogenic YAP and TAZ through mechanisms either dependent on or independent of Hippo pathway core kinases (inside black rectangle). Upon DNA damage, cell contact, or other stress stimuli, RASSF1A activates the MST1/2-LATS1/2 kinase cassete, inhibiting YAP and TAZ oncogenic function. In the nucleus, Vgll4 inhibits the oncogenic role of YAP and TAZ through impairing YAP and TAZ binding with TEAD transcription factors. Arrows indicate activation of the indicated proteins, while blunt lines indicate repression of targeted proteins. Lines or arrows in red indicate signals which eventually activate nuclear YAP/TAZ, while lines or arrows in blue indicate signals or proteins which eventually inhibit nuclear YAP/TAZ, through mechanisms either dependent on or independent of Hippo pathway core kinases. Dashed arrows indicate reciprocal crosstalk. Abbreviations: MAPK, mitogen-activated protein kinase; RTK: receptor tyrosine kinase; EGF: epidermal growth factor; EGFR: EGF receptor; GPCR: G-protein-coupled receptor.

Possible Homo sapiens genes, matched automatically to the figure's text: EGF, LPA, EGFR, RASSF1, CRB3, AMOT, MST1, LATS1, LATS2, ABL1, ABL2
